Caption: Proposed model showing interplay of molecular chaperones and ubiquitin–proteasome degradation pathways for mutant misfolded keratins and possible targets for therapeutic interventions. The interaction between molecular chaperones and the ubiquitin–proteasome system is a critical step in the response to cytotoxic effects of damaged keratins. Attempts to either conserve cellular resources by refolding and/or preventing toxicity by degrading the aggregated keratins are suggested modulation of either systems (pathways 1 or 2) may provide a unique therapeutic target for keratin diseases. Following nascent inactive mutant keratin polypeptide release from the ribosome, the misfolded keratin is initially recognized by Hsp40 and delivered to Hsp70. Subsequently, depending on the nature of the mutation, a multi-chaperone complex assembles containing the Hsp70 co-chaperone Hip and Hop. A number of co-chaperone networking determines the folding and degradation activities of Hsp70. At the final stage of the chaperone pathway, Hsp90 can associate with diverse binding proteins (such as heat shock protein binding protein 1HspBP1, HIP, HOP, CHIP [via its tetratricopeptide repeat (TPR), etc.] to mediate conformational changes of the misfolded keratin required to activate and refold back. Alternatively when the misfolded keratin protein is marked by phosphorylation, during cell stress and the cytotoxic effects of mutations, the activation pathway is blocked and phosphorylated keratin aggregates are targeted to the proteasome for degradation. This process involves the cochaperone CHIP and the ubiquitin ligases E3 (STUB1) forming the BAG-1 or (STUB1)–Hsp70–CHIP complex (pathway 2) which can also be ensured by increased nuclear translocation of the transcription factor pHSF-1 upon induction. BAG-1/STUB1 associate with the ATPase domain of Hsp70 and mediate interaction of Hsp70 with the proteasome via its ubiquitin-like domain (ubl), whereas CHIP binds to the carboxyl terminus and acts as chaperone-associated ubiquitin ligase to mediate the attachment of a polyubiquitin chain to the chaperone substrate (Hsp70-misfolded keratin aggregates). The misfolded keratin aggregates are targeted and cleared by the ubiquitin–proteasome degradation pathway (pathway 2). Before the tagged aggregated keratins are targeted, they are covalently modified with ubiquitin (Ub) through a series of steps that involve Ub activation (E1), conjugation (E2) and ligation (E3) and require ATP hydrolyses. This ubiquitin then forms substrate for further rounds of ubiquitination, forming the polyubiquitin chain linked by lysines and forms part of the recognition signal for the Ub-tagged aggregated keratins to be shuttled for degradation via ATP-dependent hydrolysis into the 26S proteasome by a set of protein domains such as the ubl domain of BAG-1. In the BAG-1 complex keratins are degraded and reduced to peptides, which are then released into the cytosol and further broken down by peptidases to free amino acids, while the ubiquitin chain are de-ubiquitinated and recycled to free ubiquitin. Most remarkably, BAG-1/STUB1 and CHIP associate with Hsp70 to induce the proteasome degradation of a Hsp70-bound keratin aggregates (pathway 2). When BAG-1 is displaced by binding of HspBP1 to the ATPase domain of Hsp70, the ubiquitin ligase activity of CHIP is attenuated in the formed complex, enabling CHIP to modulate Hsp70 activity without inducing degradation. The ATPase domain can also be occupied by Hip, which stimulates the chaperone activity of Hsp70 and participates in the Hsp70/Hsp90-mediated biochemical pathway regulation. At the same time, Hop displaces CHIP from the carboxyl terminus of Hsp70 and recruits Hsp90 to the chaperone complex. Intervention 1 and 2 are possible therapeutic strategies to reduce the levels of mutant keratin aggregates and cell fragility. 1, By interference-related approaches at the synthesis phase (e.g. by RNAi and SmarT). 2, By development of various small chemical molecules that can modulate molecular chaperones in favour of keratin refolding or degradation by the proteasomal pathways. Finally, the interruption or removal of mutant keratin aggregates in patients with hereditary keratinopathies may allow for the formation of a normally appearing KIF cytoskeleton with intact keratin.
Paper: Progress towards genetic and pharmacological therapies for keratin genodermatoses: current perspective and future promise. Jean Christopher Chamcheu, et al. Exp Dermatol. ;21(7):481-489. PMC3556927, F2
Pathway figure: Proposed model showing interplay of molecular chaperones and ubiquitin–proteasome degradation pathways for mutant misfolded keratins and possible targets for therapeutic interventions
